POR:FldA:FqrB pathway in H
Flavodoxins as Novel Therapeutic Targets against Helicobacter pylori and Other Gastric Pathogens. Sandra Salillas, et al. Int J Mol Sci. 2020 Mar;21(5):1881. PMC7084853, F2

The POR:FldA:FqrB pathway in H. pylori. Flavodoxin (Fld) shuttles electrons between pyruvate oxidoreductase complex (POR) and flavodoxin:quinone reductase (FqrB) in a reversible pathway which plays a central role in the bacterial metabolism, as it represents an essential route for CO2 fixation and pyruvate metabolism. The pyruvate decarboxylation pathway is represented by solid lines, whereas the pyruvate synthesis pathway (contributing to gluconeogenesis) is indicated by dotted lines. Adapted from Reference [].

Possible Homo sapiens genes, matched automatically to the figure's text: POR
